IL23-mediated signaling events

Organism: Homo sapiens
Source: NCI-Nature Pathway Interaction Database il23pathway

Outcomes:
- positive regulation of dendritic cell antigen processing and presentation: activated by: IL23
- positive regulation of T cell mediated cytotoxicity: activated by: IL23/IL23R/JAK2/TYK2 {active}
- T cell proliferation: activated by: memory T cell differentiation
- T cell proliferation: activated by: IL23/IL23R/JAK2/TYK2 {active}
- keratinocyte proliferation: activated by: IL23/IL23R/JAK2/TYK2 {active}
- positive regulation of humoral immune response: activated by: IL23/IL23R/JAK2/TYK2 {active}
- positive regulation of chronic inflammatory response: activated by: IL23/IL23R/JAK2/TYK2 {active}

Steps (the source gives no order; links and order are inferred where one step's product is used by another), forming a cycle whose starting point here is arbitrary:

Step 1. Gene expression
Product: TNF-alpha
Location: extracellular region
Activated by: the process macrophage activation | IL23/IL23R/JAK2/TYK2 {active} [integral to membrane]
Where:
  IL23/IL23R/JAK2/TYK2 {active} = complex of IL12Rbeta1 (IL12RB1), IL12B, IL23A, Tyk2 {O4'-phospho-L-tyrosine at 1054, O4'-phospho-L-tyrosine at 1055}, Jak2 {O4'-phospho-L-tyrosine at 1007, O4'-phospho-L-tyrosine at 1008}, IL23R {O4'-phospho-L-tyrosine}
Evidence (PubMed): 15657292, 12610626
Leads to: step 2

Step 2. Gene expression
Product: IL23A
Activated by: TNF-alpha [extracellular region] | NF kappa B1 p50/RelA/I kappa B alpha {active, form 1} [cytoplasm]
Where:
  NF kappa B1 p50/RelA/I kappa B alpha {active, form 1} = complex of NF kappa B1 p50 (NFKB1) {inactive, O-phospho-L-serine}, RelA {O-phospho-L-serine at 276, O-phospho-L-serine at 536}, I kappa B alpha (NFKBIA) {O-phospho-L-serine at 32, O-phospho-L-serine at 36}
Evidence (PubMed): 15583831
Leads to: step 3

Step 3. Complex assembly
Equation: IL12B + IL23A -> IL23 [extracellular region]
Where:
  IL23 = complex of IL12B, IL23A
Leads to: step 4, positive regulation of dendritic cell antigen processing and presentation

Step 4. Complex assembly
Equation: IL23R/JAK2 [integral to membrane] + IL12Rbeta1/TYK2 + IL23 [extracellular region] -> IL23/IL23R/JAK2/TYK2 {active} [integral to membrane]
Where:
  IL23R/JAK2 = complex of Jak2, IL23R
  IL12Rbeta1/TYK2 = complex of IL12Rbeta1 (IL12RB1), Tyk2
Evidence (PubMed): 11114383, 12023369, 9038232
Leads to: step 15, step 16, step 17, step 18, step 19, step 20, step 1, step 21, step 22, step 23, step 10, step 25, step 26, step 27, step 28, step 29, step 11, step 30, step 5, step 14, step 6, step 8, step 31, step 32, step 33, keratinocyte proliferation, positive regulation of T cell mediated cytotoxicity, T cell proliferation, positive regulation of chronic inflammatory response, positive regulation of humoral immune response

Step 5. Gene expression
Product: IL1 beta (IL1B)
Activated by: the process macrophage activation | IL23/IL23R/JAK2/TYK2 {active} [integral to membrane]
Evidence (PubMed): 12610626
Leads to: step 9

Step 6. Gene expression
Product: IL23R
Location: integral to membrane
Activated by: IL23/IL23R/JAK2/TYK2 {active}
Inhibitors (-): IFN-gamma (IFNG) {active} [extracellular region]
Evidence (PubMed): 15657292, 16200070
Leads to: step 7

Step 7. Complex assembly
Equation: Jak2 + IL23R [integral to membrane] -> IL23R/JAK2 [integral to membrane]
Evidence (PubMed): 12023369
Leads to: step 4

Step 8.
Equation: NF kappa B1 p50/RelA/I kappa B alpha {form 2} -> NF kappa B1 p50/RelA/I kappa B alpha {active, form 1}
Location: cytoplasm
Catalyst: IL23/IL23R/JAK2/TYK2 {active} [integral to membrane]
Where:
  NF kappa B1 p50/RelA/I kappa B alpha {form 2} = complex of NF kappa B1 p50 (NFKB1) {inactive}, RelA, I kappa B alpha (NFKBIA)
Evidence (PubMed): 16622035
Leads to: step 2, step 24, step 13, step 9

Step 9. Gene expression
Product: IL23A
Activated by: IL1 beta (IL1B) | NF kappa B1 p50/RelA/I kappa B alpha {active, form 1} [cytoplasm]
Evidence (PubMed): 15583831, 16622035
Leads to: step 3

Step 10.
Equation: PI3K {form 2} -> PI3K {active, form 2}
Location: plasma membrane
Catalyst: IL23/IL23R/JAK2/TYK2 {active} [integral to membrane]
Where:
  PI3K {form 2} = complex of P110-alpha (PIK3CA), PIK3R1
  PI3K {active, form 2} = complex of P110-alpha (PIK3CA), PIK3R1 {O4'-phospho-L-tyrosine}
Evidence (PubMed): 16622035
Leads to: step 11

Step 11. Complex assembly
Equation: 2 STAT3 -> STAT3 (dimer) {active, form 1}
Catalyst: IL23/IL23R/JAK2/TYK2 {active} [integral to membrane] | PI3K {active, form 2} [plasma membrane]
Where:
  STAT3 (dimer) {active, form 1} = complex of 2 STAT3 {O4'-phospho-L-tyrosine at 705, O-phospho-L-serine at 727}
Evidence (PubMed): 16622035, 12023369
Leads to: step 12, step 13

Step 12. Gene expression
Product: IL17F
Activated by: the process T-helper cell lineage commitment | STAT3 (dimer) {active, form 1}
Evidence (PubMed): 12417590, 15657292

Step 13. Gene expression
Product: IL17 (IL17A)
Activated by: the process T-helper cell lineage commitment | STAT3 (dimer) {active, form 1} | NF kappa B1 p50/RelA/I kappa B alpha {active, form 1} [cytoplasm]
Evidence (PubMed): 12417590, 16622035, 15657292, 16200070, 16200068

Step 14. Gene expression
Product: IL6
Location: extracellular region
Activated by: the process macrophage activation | IL23/IL23R/JAK2/TYK2 {active} [integral to membrane]
Evidence (PubMed): 15657292
Leads to: T cell proliferation

Step 15. Complex assembly
Equation: 2 STAT4 [cytoplasm] -> STAT4 (dimer) {active, form 1} [integral to membrane]
Catalyst: IL23/IL23R/JAK2/TYK2 {active} [integral to membrane]
Where:
  STAT4 (dimer) {active, form 1} = complex of 2 STAT4 {O4'-phospho-L-tyrosine at 693}
Evidence (PubMed): 12023369

Step 16. Gene expression
Product: IL19
Activated by: IL23/IL23R/JAK2/TYK2 {active} [integral to membrane]
Evidence (PubMed): 17074928

Step 17. Gene expression
Product: CXCL1
Activated by: IL23/IL23R/JAK2/TYK2 {active} [integral to membrane]
Evidence (PubMed): 17030949

Step 18. Gene expression
Product: alpha3 Integrin (ITGA3)
Activated by: the process macrophage activation | IL23/IL23R/JAK2/TYK2 {active} [integral to membrane]
Evidence (PubMed): 15657292

Step 19. Complex assembly
Equation: SOCS3 + IL23/IL23R/JAK2/TYK2 {active} [integral to membrane] -> IL23/IL23R/JAK2/TYK2/SOCS3 {inactive} [integral to membrane]
Where:
  IL23/IL23R/JAK2/TYK2/SOCS3 {inactive} = complex of IL12Rbeta1 (IL12RB1), IL12B, IL23A, Tyk2 {O4'-phospho-L-tyrosine at 1054, O4'-phospho-L-tyrosine at 1055}, Jak2 {O4'-phospho-L-tyrosine at 1007, O4'-phospho-L-tyrosine at 1008}, IL23R {O4'-phospho-L-tyrosine}, SOCS3
Evidence (PubMed): 16698929

Step 20. Complex assembly
Equation: STAT3 + STAT4 [cytoplasm] -> STAT3/STAT4 {active} [integral to membrane]
Catalyst: IL23/IL23R/JAK2/TYK2 {active} [integral to membrane]
Where:
  STAT3/STAT4 {active} = complex of STAT3 {O4'-phospho-L-tyrosine at 705}, STAT4 {O4'-phospho-L-tyrosine at 693}
Evidence (PubMed): 11114383, 12023369

Step 21. Gene expression
Product: IFN-gamma (IFNG)
Location: extracellular region
Activated by: the process positive regulation of tyrosine phosphorylation of STAT protein | IL23/IL23R/JAK2/TYK2 {active} [integral to membrane]
Evidence (PubMed): 11114383

Step 22. Gene expression
Product: CCL2
Activated by: IL23/IL23R/JAK2/TYK2 {active} [integral to membrane]
Evidence (PubMed): 16670770, 16919486, 17030949

Step 23. Gene expression
Product: Myeloperoxidase (MPO)
Activated by: IL23/IL23R/JAK2/TYK2 {active} [integral to membrane]
Evidence (PubMed): 16670770

Step 24. Complex assembly
Inputs: NF kappa B1 p50/RelA/I kappa B alpha {active, form 1}
Location: cytoplasm

Step 25. Gene expression
Product: CD3E
Activated by: IL23/IL23R/JAK2/TYK2 {active} [integral to membrane]
Evidence (PubMed): 16670770

Step 26. Gene expression
Product: NOS2
Activated by: IL23/IL23R/JAK2/TYK2 {active} [integral to membrane]
Evidence (PubMed): 16670770

Step 27. Gene expression
Product: IL24
Activated by: IL23/IL23R/JAK2/TYK2 {active} [integral to membrane]
Evidence (PubMed): 17074928

Step 28. Gene expression
Product: IFN-gamma (IFNG)
Location: extracellular region
Activated by: the process natural killer cell activation | the process positive regulation of tyrosine phosphorylation of STAT protein | IL2 | IL18/IL18R {active} | IL23/IL23R/JAK2/TYK2 {active} [integral to membrane]
Where:
  IL18/IL18R {active} = complex of IL18, IL18Rbeta (IL18RAP), IL18R1
Evidence (PubMed): 12023369

Step 29. Gene expression
Product: CD4
Activated by: IL23/IL23R/JAK2/TYK2 {active} [integral to membrane]
Evidence (PubMed): 16670770

Step 30. Complex assembly
Equation: 2 STAT5A -> STAT5A (dimer) {active, form 1} [cytoplasm]
Catalyst: IL23/IL23R/JAK2/TYK2 {active} [integral to membrane]
Where:
  STAT5A (dimer) {active, form 1} = complex of 2 STAT5A {O4'-phospho-L-tyrosine at 694}
Evidence (PubMed): 12023369

Step 31. Complex assembly
Equation: 2 STAT1 -> STAT1 (dimer) {active, form 1}
Catalyst: IL23/IL23R/JAK2/TYK2 {active} [integral to membrane]
Where:
  STAT1 (dimer) {active, form 1} = complex of 2 STAT1 {O4'-phospho-L-tyrosine at 701}
Evidence (PubMed): 12023369

Step 32. Gene expression
Product: CXCL9
Activated by: IL23/IL23R/JAK2/TYK2 {active} [integral to membrane]
Evidence (PubMed): 16670770

Step 33. Gene expression
Product: 12R-LOX (ALOX12B)
Activated by: IL23/IL23R/JAK2/TYK2 {active} [integral to membrane]
Evidence (PubMed): 16670770

Members (37): ALOX12B, CCL2, CD3E, CD4, CXCL1, CXCL9, IFNG, IL12B, IL12RB1, IL17A, IL17F, IL18, IL18R1, IL18RAP, IL19, IL1B, IL2, IL23A, IL23R, IL24, IL6, ITGA3, JAK2, MPO, NFKB1, NFKBIA, NOS2, PIK3CA, PIK3R1, RELA, SOCS3, STAT1, STAT3, STAT4, STAT5A, TNF, TYK2